Drug: Actoxumab (USAN/INN)
KEGG drug D10360

[Properties]
- Formula: C6476H10000N1740O2010S46
- Exact mass: 145776.0927
- Mol weight: 145866.22
- Type: Peptide Monoclonal antibody
- Sequence: (Heavy chain) QVQLVESGGG VVQPGRSLRL SCAASGFSFS NYGMHWVRQA PGKGLEWVAL IWYDGSNEDY TDSVKGRFTI SRDNSKNTLY LQMNSLRAED TAVYYCARWG MVRGVIDVFD IWGQGTVVTV SSASTKGPSV FPLAPSSKST SGGTAALGCL VKDYFPEPVT VSWNSGALTS GVHTFPAVLQ SSGLYSLSSV VTVPSSSLGT QTYICNVNHK PSNTKVDKRV EPKSCDKTHT CPPCPAPELL GGPSVFLFPP KPKDTLMISR TPEVTCVVVD VSHEDPEVKF NWYVDGVEVH NAKTKPREEQ YNSTYRVVSV LTVLHQDWLN GKEYKCKVSN KALPAPIEKT ISKAKGQPRE PQVYTLPPSR EEMTKNQVSL TCLVKGFYPS DIAVEWESNG QPENNYKTTP PVLDSDGSFF LYSKLTVDKS RWQQGNVFSC SVMHEALHNH YTQKSLSLSP GK (Light chain) DIQMTQSPSS VSASVGDRVT ITCRASQGIS SWLAWYQHKP GKAPKLLIYA ASSLQSGVPS RFSGSGSGTD FTLTISSLQP EDFATYYCQQ ANSFPWTFGQ GTKVEIKRTV AAPSVFIFPP SDEQLKSGTA SVVCLLNNFY PREAKVQWKV DNALQSGNSQ ESVTEQDSKD STYSLSSTLT LSKADYEKHK VYACEVTHQG LSSPVTKSFN RGEC (Disulfide bridge: H22-H96, H149-H205, H225-L214, H231-H'231, H234-H'234, H266-H326, H372-H430, H'22-H'96, H'149-H'205, H'225-L'214, L'266-H'326, H'372-H'430, L23-L88, L134-L194, L'23-L'88, L'134-L'194)

[Efficacy]
- Antibacterial

[Comment]
- Prevention of recurrence of Clostridium difficile infection

[Cross-references]
- CAS: 1245634-25-6
- PubChem: 172232453
